EC 2.4.2.53: undecaprenyl-phosphate 4-deoxy-4-formamido-L-arabinose transferase

Other names: Ara4FN transferase; polymyxin resistance protein PmrF; undecaprenyl-phosphate Ara4FN transferase
Class: Transferases (EC 2.-.-.-) > Glycosyltransferases (EC 2.4.-.-) > Pentosyltransferases (EC 2.4.2.-)
Reaction catalysed:
- UDP-4-deoxy-4-formamido-beta-L-arabinose + di-trans,octa-cis-undecaprenyl phosphate = 4-deoxy-4-formamido-alpha-L-arabinopyranosyl di-trans,octa-cis-undecaprenyl phosphate + UDP
Rhea reactions: UDP-4-deoxy-4-formamido-beta-L-arabinose + di-trans,octa-cis-undecaprenyl phosphate = 4-deoxy-4-formamido-alpha-L-arabinopyranosyl di-trans,octa-cis-undecaprenyl phosphate + UDP (RHEA:27722)
Comments:
- The enzyme shows no activity with UDP-4-amino-4-deoxy-beta-L-arabinose.
- Formerly EC 2.7.8.30 and EC 2.7.8.n1.
Pathways recorded on its proteins:
- Glycolipid biosynthesis; 4-amino-4-deoxy-alpha-L-arabinose undecaprenyl phosphate biosynthesis; 4-amino-4-deoxy-alpha-L-arabinose undecaprenyl phosphate from UDP-4-deoxy-4-formamido-beta-L-arabinose and undecaprenyl phosphate (74)
- Bacterial outer membrane biogenesis; lipopolysaccharide biosynthesis (74)

Swiss-Prot proteins (74 in 74 organisms):
- Aeromonas hydrophila subsp. hydrophila (strain ATCC 7966 / DSM 30187 / BCRC 13018 / CCUG 14551 / JCM 1027 / KCTC 2358 / NCIMB 9240 / NCTC 8049): arnC (A0KGY7)
- Aeromonas salmonicida (strain A449): arnC (A4SQW8)
- Edwardsiella ictaluri (strain 93-146): arnC (C5BDQ5)
- Enterobacter sp. (strain 638): arnC (A4WAM4)
- Erwinia tasmaniensis (strain DSM 17950 / CFBP 7177 / CIP 109463 / NCPPB 4357 / Et1/99): arnC (B2VBJ0)
- Escherichia coli (strain 55989 / EAEC): arnC (B7LAR9)
- Escherichia coli (strain ATCC 8739 / DSM 1576 / NBRC 3972 / NCIMB 8545 / WDCM 00012 / Crooks): arnC (B1IXT3)
- Escherichia coli (strain K12 / DH10B): arnC (B1X8W7)
- Escherichia coli (strain K12 / MC4100 / BW2952): arnC (C4ZU96)
- Escherichia coli (strain K12): arnC (P77757)
- Escherichia coli (strain SE11): arnC (B6I7J7)
- Escherichia coli (strain SMS-3-5 / SECEC): arnC (B1LLK8)
- Escherichia coli (strain UTI89 / UPEC): arnC (Q1R9G1)
- Escherichia coli O127:H6 (strain E2348/69 / EPEC): arnC (B7UFR6)
- Escherichia coli O139:H28 (strain E24377A / ETEC): arnC (A7ZP72)
- Escherichia coli O157:H7: arnC (Q8XDZ5)
- Escherichia coli O157:H7 (strain EC4115 / EHEC): arnC (B5YX45)
- Escherichia coli O17:K52:H18 (strain UMN026 / ExPEC): arnC (B7N5L9)
- Escherichia coli O1:K1 / APEC: arnC (A1ADA6)
- Escherichia coli O45:K1 (strain S88 / ExPEC): arnC (B7MG21)
- Escherichia coli O6:H1 (strain CFT073 / ATCC 700928 / UPEC): arnC (Q8FFM2)
- Escherichia coli O6:K15:H31 (strain 536 / UPEC): arnC (Q0TFI8)
- Escherichia coli O7:K1 (strain IAI39 / ExPEC): arnC (B7NNT3)
- Escherichia coli O8 (strain IAI1): arnC (B7M5T6)
- Escherichia coli O81 (strain ED1a): arnC (B7MXT5)
- Escherichia coli O9:H4 (strain HS): arnC (A8A2C1)
- Escherichia fergusonii (strain ATCC 35469 / DSM 13698 / CCUG 18766 / IAM 14443 / JCM 21226 / LMG 7866 / NBRC 102419 / NCTC 12128 / CDC 0568-73): arnC (B7LM77)
- Klebsiella pneumoniae subsp. pneumoniae (strain ATCC 700721 / MGH 78578): arnC (A6TF99)
- Klebsiella variicola (strain 342) (Klebsiella pneumoniae): arnC (B5XTK8)
- Pectobacterium atrosepticum (strain SCRI 1043 / ATCC BAA-672) (Erwinia carotovora subsp. atroseptica): arnC (Q6D2F0)
- Pectobacterium carotovorum subsp. carotovorum (strain PC1): arnC (C6DAW6)
- Photorhabdus laumondii subsp. laumondii (strain DSM 15139 / CIP 105565 / TT01) (Photorhabdus luminescens subsp. laumondii): arnC (Q7N3Q6)
- Proteus mirabilis (strain HI4320): arnC (B4ETL6)
- Pseudomonas aeruginosa (strain ATCC 15692 / DSM 22644 / CIP 104116 / JCM 14847 / LMG 12228 / 1C / PRS 101 / PAO1): arnC (Q9HY64)
- Pseudomonas aeruginosa (strain LESB58): arnC (B7VBN3)
- Pseudomonas aeruginosa (strain UCBPP-PA14): arnC (Q02R24)
- Pseudomonas fluorescens (strain ATCC BAA-477 / NRRL B-23932 / Pf-5): arnC (Q4KC83)
- Pseudomonas fluorescens (strain Pf0-1): arnC (Q3KCC2)
- Pseudomonas fluorescens (strain SBW25): arnC (C3KAD3)
- Pseudomonas paraeruginosa (strain DSM 24068 / PA7) (Pseudomonas aeruginosa (strain PA7)): arnC (A6V1P1)
- Pseudomonas savastanoi pv. phaseolicola (strain 1448A / Race 6) (Pseudomonas syringae pv. phaseolicola (strain 1448A / Race 6)): arnC (Q48HZ2)
- Pseudomonas syringae pv. syringae (strain B728a): arnC (Q4ZSZ3)
- Salmonella agona (strain SL483): arnC (B5EZH7)
- Salmonella choleraesuis (strain SC-B67): arnC (Q57M56)
- Salmonella dublin (strain CT_02021853): arnC (B5FNT8)
- Salmonella enteritidis PT4 (strain P125109): arnC (B5R271)
- Salmonella gallinarum (strain 287/91 / NCTC 13346): arnC (B5RCC3)
- Salmonella heidelberg (strain SL476): arnC (B4TBG5)
- Salmonella newport (strain SL254): arnC (B4SYX0)
- Salmonella paratyphi A (strain AKU_12601): arnC (B5BCP7)
- Salmonella paratyphi A (strain ATCC 9150 / SARB42): arnC (Q5PNA5)
- Salmonella paratyphi B (strain ATCC BAA-1250 / SPB7): arnC (A9N5B3)
- Salmonella paratyphi C (strain RKS4594): arnC (C0Q070)
- Salmonella schwarzengrund (strain CVM19633): arnC (B4TPI1)
- Salmonella typhi: arnC (Q8Z541)
- Salmonella typhimurium (strain LT2 / SGSC1412 / ATCC 700720): arnC (O52324)
- Serratia proteamaculans (strain 568): arnC (A8GDR6)
- Shewanella sediminis (strain HAW-EB3): arnC (A8FRR3)
- Shigella boydii serotype 4 (strain Sb227): arnC (Q31YK3)
- Shigella dysenteriae serotype 1 (strain Sd197): arnC (Q32DT4)
- Shigella flexneri: arnC (Q7UC63)
- Shigella flexneri serotype 5b (strain 8401): arnC (Q0T2M9)
- Shigella sonnei (strain Ss046): arnC (Q3YZV2)
- Sodalis glossinidius (strain morsitans): arnC (Q2NRV6)
- Wigglesworthia glossinidia brevipalpis: arnC (Q8D342)
- Yersinia enterocolitica serotype O:8 / biotype 1B (strain NCTC 13174 / 8081): arnC (A1JPP5)
- Yersinia pestis: arnC (Q8ZDX7)
- Yersinia pestis (strain Pestoides F): arnC (A4TIM3)
- Yersinia pestis bv. Antiqua (strain Angola): arnC (A9R094)
- Yersinia pestis bv. Antiqua (strain Antiqua): arnC (Q1C741)
- Yersinia pestis bv. Antiqua (strain Nepal516): arnC (Q1CIH6)
- Yersinia pseudotuberculosis serotype I (strain IP32953): arnC (Q93PD9)
- Yersinia pseudotuberculosis serotype IB (strain PB1/+): arnC (B2K5L4)
- Yersinia pseudotuberculosis serotype O:3 (strain YPIII): arnC (B1JJ29)
